Organism: Homo sapiens

Receptors in cell-cell communication lists:
HFE (Hereditary hemochromatosis protein): listed by ConnectomeDB2025; PMID 22728873
NEO1 (Neogenin): listed by NicheNet v2

Ligand: HJV
Protein name: Hemojuvelin